Cd244a (MGI:MGI:109294)
Organism: Mus musculus
Type: Gene Ontology causal activity model

Annotated activities:
- Cd244a has protein binding; input Sh2d1b1; occurs in natural killer cell [physical interaction: PMID 16127454]
- Cd244a has protein binding; input Sh2d1b2; occurs in natural killer cell [physical interaction: PMID 16127454]
Other statements:
- Cd244a (located in external side of plasma membrane (part of natural killer cell)) [direct assay: PMID 10072077]
- Cd244a (located in external side of plasma membrane) [sequence orthology: PMID 17213291]